Coniferyl alcohol + NADPH + H+ + Oxygen <=> 5-Hydroxyconiferyl alcohol + NADP+ + H2O
KEGG reaction R06573

[Equation]
Coniferyl alcohol + NADPH + H+ + Oxygen <=> 5-Hydroxyconiferyl alcohol + NADP+ + H2O

[Compounds]
- H2O (C00001, H2O)
- NADPH (C00005, C21H30N7O17P3)
- NADP+ (C00006, C21H29N7O17P3)
- Oxygen (C00007, O2)
- H+ (C00080, H)
- Coniferyl alcohol (C00590, C10H12O3)
- 5-Hydroxyconiferyl alcohol (C12205, C10H12O4)

[Substrate-product pairs]
- NADPH / NADP+ (RC00001)
- Coniferyl alcohol / 5-Hydroxyconiferyl alcohol (RC00046)

[Pathways]
- Phenylpropanoid biosynthesis (map00940)
- Biosynthesis of secondary metabolites (map01110)

[Enzymes]
- (EC 1.14.13.-)

[Orthologs]
- ferulate-5-hydroxylase (CYP84A, F5H, K09755): Arabidopsis FAH1, CYP84A4

[Comment]
- ferulate 5-hydroxylase
